# Dihydropteroate synthase (folP, PA4750); also called DHPS, Dihydropteroate pyrophosphorylase

Organism: Pseudomonas aeruginosa PAO1
General function: Involved in dihydropteroate synthase activity
Specific function: DHPS catalyzes the formation of the immediate precursor of folic acid. It is implicated in resistance to sulfonamide

## Metabolites
6-Hydroxymethyl dihydropterin; 6-Hydroxymethyl-dihydropterin pyrophosphate; 7,8-Dihydropteroic acid; p-Aminobenzoic acid; Pyrophosphate; Water

## Gene Ontology
Function: catalytic activity; dihydropteroate synthase activity; transferase activity; transferase activity, transferring alkyl or aryl (other than methyl) groups
Process: cellular aromatic compound metabolic process; cellular metabolic process; folic acid and derivative biosynthetic process; folic acid and derivative metabolic process; metabolic process; pteridine and derivative metabolic process